MNXR146672: Undecaprenol kinase (reversible)

Reaction: ATP + Undecaprenol = ADP + Undecaprenyl phosphate
Not balanced or not checked.
Compounds:
- ATP (MNXM3; chebi:30616), C10H12N5O13P3, charge -4, SMILES NC1=NC=NC2=C1N=CN2[C@@H]1O[C@H](COP(=O)([O-])OP(=O)([O-])OP(=O)([O-])[O-])[C@@H](O)[C@H]1O
- Undecaprenol (MNXM739545; biggM:udcp)
- ADP (MNXM40333; chebi:456216), C10H12N5O10P2, charge -3, SMILES NC1=NC=NC2=C1N=CN2[C@@H]1O[C@H](COP(=O)([O-])OP(=O)([O-])[O-])[C@@H](O)[C@H]1O
- Undecaprenyl phosphate (MNXM733031; biggM:udcpp), C55H90O4P, charge -1, SMILES CC(C)=CCCC(C)=CCCC(C)=CCCC(C)=CCCC(C)=CCCC(C)=CCCC(C)=CCCC(C)=CCCC(C)=CCCC(C)=CCCC(C)=CCOP(=O)([O-])O

The same reaction in each source database:
- BiGG UDCPKr (Undecaprenol kinase (reversible)): ADP C10H12N5O10P2 + H+ + Undecaprenyl phosphate = ATP C10H12N5O13P3 + Undecaprenol
